RHEA:65548: a ganglioside Fuc-GM1 + H2O = alpha-Fuc-(1->2)-beta-Gal-(1->3)-beta-GalNAc-(1->4)-[alpha-Neu5Ac-(2->3)]-beta-Gal-(1->4)-Glc + an N-acyl-sphingoid base

Participants:
- a ganglioside Fuc-GM1 [α-L-Fuc-(1→2)-β-D-Gal-(1→3)-β-D-GlcNAc-(1→4)-[α-Neu5Ac-(2→3)]-β-D-Gal-(1→4)-β-D-Glc-Cer(1−)]: CHEBI:90189; formula C47H76N3O35R2, charge -1; SMILES *C(=O)N[C@@H](CO[C@@H]1O[C@H](CO)[C@@H](O[C@@H]2O[C@H](CO)[C@H](O[C@@H]3O[C@H](CO)[C@H](O)[C@H](O[C@@H]4O[C@H](CO)[C@H](O)[C@H](O)[C@H]4O[C@@H]4O[C@@H](C)[C@@H](O)[C@@H](O)[C@@H]4O)[C@H]3NC(C)=O)[C@H](O[C@]3(C(=O)[O-])C[C@H](O)[C@@H](NC(C)=O)[C@H]([C@H](O)[C@H](O)CO)O3)[C@H]2O)[C@H](O)[C@H]1O)[C@@H](*)O
- H2O [water]: CHEBI:15377; formula H2O, charge 0; SMILES O
- alpha-Fuc-(1->2)-beta-Gal-(1->3)-beta-GalNAc-(1->4)-[alpha-Neu5Ac-(2->3)]-beta-Gal-(1->4)-Glc [α-L-Fucp-(1→2)-β-D-Galp-(1→3)-β-D-GalpNAc-(1→4)-[α-Neup5Ac-(2→3)]-β-D-Galp-(1→4)-D-Glcp(1−)]: CHEBI:156538; formula C43H71N2O33, charge -1; SMILES CC(=O)N[C@H]1[C@H](O[C@@H]2[C@H](O[C@]3(C(=O)[O-])C[C@H](O)[C@@H](NC(C)=O)[C@H]([C@H](O)[C@H](O)CO)O3)[C@@H](O)[C@H](O[C@H]3[C@H](O)[C@@H](O)C(O)O[C@@H]3CO)O[C@@H]2CO)O[C@H](CO)[C@H](O)[C@@H]1O[C@@H]1O[C@H](CO)[C@H](O)[C@H](O)[C@H]1O[C@@H]1O[C@@H](C)[C@@H](O)[C@@H](O)[C@@H]1O
- an N-acyl-sphingoid base [N-acylsphingoid]: CHEBI:83273; formula C4H7NO3R2, charge 0; SMILES [1*][C@@H](O)[C@H](CO)NC([2*])=O
Reaction SMILES (left to right): *C(=O)N[C@@H](CO[C@@H]1O[C@H](CO)[C@@H](O[C@@H]2O[C@H](CO)[C@H](O[C@@H]3O[C@H](CO)[C@H](O)[C@H](O[C@@H]4O[C@H](CO)[C@H](O)[C@H](O)[C@H]4O[C@@H]4O[C@@H](C)[C@@H](O)[C@@H](O)[C@@H]4O)[C@H]3NC(C)=O)[C@H](O[C@]3(C(=O)[O-])C[C@H](O)[C@@H](NC(C)=O)[C@]([H])([C@H](O)[C@H](O)CO)O3)[C@H]2O)[C@H](O)[C@H]1O)[C@@H](*)O.[H]O[H]>>[H][C@@]1([C@H](O)[C@H](O)CO)O[C@@](O[C@@H]2[C@@H](O)[C@H](O[C@H]3[C@H](O)[C@@H](O)C(O)O[C@@H]3CO)O[C@H](CO)[C@@H]2O[C@@H]2O[C@H](CO)[C@H](O)[C@H](O[C@@H]3O[C@H](CO)[C@H](O)[C@H](O)[C@H]3O[C@@H]3O[C@@H](C)[C@@H](O)[C@@H](O)[C@@H]3O)[C@H]2NC(C)=O)(C(=O)[O-])C[C@H](O)[C@H]1NC(C)=O.[1*][C@@H](O)[C@H](CO)NC([2*])=O
Status: approved, chemically balanced.
Gene Ontology function: GO:0047876 endoglycosylceramidase activity
Specific form of: an oligoglycosyl-(1->4)-beta-D-glucosyl-(1<->1)-ceramide + H2O = an oligoglycosyl-(1->4)-D-glucose + an N-acyl-sphingoid base (RHEA:22288)
General form of 1 reaction(s):
- a ganglioside Fuc-GM1 (d18:1(4E)) + H2O = alpha-Fuc-(1->2)-beta-Gal-(1->3)-beta-GalNAc-(1->4)-[alpha-Neu5Ac-(2->3)]-beta-Gal-(1->4)-Glc + an N-acylsphing-4-enine (RHEA:86919)

Enzymes curated in Swiss-Prot (1 proteins, 1 organisms):
- Rhodococcus equi (strain 103S) (Prescottella equi): REQ_38260, Endoglycoceramidase I (A0A3S5YBC7; physiological direction left-to-right; experimental; PMID:28179425)

Literature: PMID:28179425
